Ints13 (MGI:MGI:1918427)
Organism: Mus musculus
Type: Gene Ontology causal activity model

Annotated activities:
- Ints13 has no recorded molecular function [no data found: GO_REF:0000015]
- Ints13 acts causally upstream of or within protein localization to nuclear envelope [sequence orthology: GO_REF:0000008]
- Ints13 acts causally upstream of or within mitotic spindle organization [sequence orthology: GO_REF:0000008]
- Ints13 acts causally upstream of or within centrosome localization [sequence orthology: GO_REF:0000008]
Other statements:
- Ints13 (located in cytoplasm) [direct assay: PMID 23097494]